Production, Critical Metabolites (CGA 330050 and CGA 265307) leads to Induction, Liver “Dysfunctional” Changes by CGA 330050
Key event relationship 93, AOP-Wiki
Upstream event: Production, Critical Metabolites (CGA 330050 and CGA 265307)
Downstream event: Induction, Liver “Dysfunctional” Changes by CGA 330050

Part of:
- Inhibition of iNOS, hepatotoxicity, and regenerative proliferation leading to liver tumors (AOP 32)